A biochemical reaction

[Equation]
Eugenol + S-Adenosyl-L-methionine <=> Methyleugenol + S-Adenosyl-L-homocysteine

[Compounds]
- S-Adenosyl-L-methionine (C00019, C15H22N6O5S)
- S-Adenosyl-L-homocysteine (C00021, C14H20N6O5S)
- Eugenol (C10453, C10H12O2)
- Methyleugenol (C10454, C11H14O2)

[Substrate-product pairs]
- S-Adenosyl-L-methionine / S-Adenosyl-L-homocysteine (RC00003)
- Eugenol / Methyleugenol (RC00392)

[Pathways]
- Phenylpropanoid biosynthesis (map00940)

The reaction described above: S-adenosyl-L-methionine:eugenol O-methyltransferase
KEGG reaction R10250

[Enzymes]
- (iso)eugenol O-methyltransferase (EC 2.1.1.146)

[Orthologs]
- (iso)eugenol O-methyltransferase (IEMT1, K17057)
- eugenol/chavicol O-methyltransferase (EOMT1, CVOMT1, K17058)
